Curated chemical-gene interactions, Comparative Toxicogenomics Database
Organism: Homo sapiens

The compound results in increased activity of protein:
- CASP3 (PMID 9175767)

The compound results in decreased activity of protein:
- HMGCR (PMID 12477733)

Interactions in context:
- AKR1B10 protein results in increased chemical synthesis of the compound (PMID 21187079)
- AKR1C3 protein results in increased chemical synthesis of the compound (PMID 21187079)
- the compound inhibits the reaction [Rosiglitazone results in increased expression of CAV1 mRNA] (PMID 15314095)
- the compound inhibits the reaction [Zoledronic Acid results in decreased expression of CCN1 protein] (PMID 19530242)
- the compound analog inhibits the reaction [EGF protein results in increased phosphorylation of RHOA protein] (PMID 24587105)
- the compound inhibits the reaction [Fluvastatin results in decreased expression of F3 protein] (PMID 9081680)
- the compound inhibits the reaction [Simvastatin results in decreased expression of F3] (PMID 12753293)
- [the compound co-treated with geranyl pyrophosphate] results in decreased expression of HMGCR protein (PMID 19819230)
- MVK gene mutant form promotes the reaction [the compound results in decreased activity of HMGCR protein] (PMID 12477733)
- [MVK gene mutant form results in increased activity of HMGCR protein] which results in increased susceptibility to the compound (PMID 12477733)
- the compound inhibits the reaction [Zoledronic Acid results in increased expression of IBSP mRNA] (PMID 15324309)
- the compound inhibits the reaction [[MVK gene mutant form results in increased susceptibility to Lipopolysaccharides] which results in increased expression of IL1B protein] (PMID 20304105)
- the compound inhibits the reaction [Atorvastatin results in increased expression of [ITGA2 protein binds to ITGB1 protein]] (PMID 12500026)
- the compound inhibits the reaction [Pravastatin results in increased expression of [ITGA2 protein binds to ITGB1 protein]] (PMID 12500026)
- the compound inhibits the reaction [MVK gene mutant form results in increased susceptibility to Lipopolysaccharides] (PMID 20304105)
- the compound analog inhibits the reaction [lysophosphatidic acid results in increased phosphorylation of MYL9 protein] (PMID 24587105)
- the compound inhibits the reaction [Simvastatin results in increased expression of PLAT] (PMID 12753293)
- the compound inhibits the reaction [Simvastatin results in increased expression of PLAT mRNA] (PMID 12371961)
- the compound inhibits the reaction [cerivastatin promotes the reaction [Bezafibrate results in increased activity of [PPARA protein binds to RXRA protein]]] (PMID 11779144)
- the compound inhibits the reaction [Lovastatin affects the localization of RAC1 protein] (PMID 12933658)
- [the compound co-treated with geranyl pyrophosphate] results in decreased expression of RAP1A protein modified form (PMID 19819230)
- the compound inhibits the reaction [Zoledronic Acid results in decreased geranoylation of RAP1A protein] (PMID 16539721)
- the compound analog inhibits the reaction [lysophosphatidic acid results in increased activity of RHOA protein] (PMID 24587105)
- the compound inhibits the reaction [Lovastatin affects the localization of RHOA protein] (PMID 12933658)
- the compound inhibits the reaction [Simvastatin results in decreased geranoylation of and affects the localization of RHOA protein] (PMID 12477733)
- the compound inhibits the reaction [Zoledronic Acid results in decreased expression of and affects the localization of RHOA protein] (PMID 15324309)
- the compound analog inhibits the reaction [lysophosphatidic acid results in increased activity of RHOC protein] (PMID 24587105)
- the compound inhibits the reaction [Simvastatin promotes the reaction [TNF protein results in increased expression of SELE protein]] (PMID 16740276)

Effects on cell and tissue processes:
- the compound inhibits the reaction [Lovastatin results in increased apoptotic DNA fragmentation], in Prostate, Stromal Cells, Cells, Cultured (PMID 9141529)
- the compound inhibits the reaction [Alendronate results in increased apoptotic process], in Caco-2 Cells (PMID 11595616)
- the compound inhibits the reaction [Fluvastatin results in increased apoptotic process], in Brain, Cell Line, Tumor (PMID 36171180)
- the compound inhibits the reaction [Lovastatin results in increased apoptotic process], in Prostate, Stromal Cells, Cells, Cultured (PMID 9141529)
- the compound inhibits the reaction [Lovastatin results in increased apoptotic process], in Thyroid Gland, Cell Line, Tumor (PMID 12933658)
- the compound inhibits the reaction [Lovastatin results in increased apoptotic process], in Umbilical Veins, Endothelial Cells, Cells, Cultured (PMID 11839765)
- the compound inhibits the reaction [Risedronic Acid results in increased apoptotic process], in Myeloid Cells, Tumor Cells, Cultured (PMID 16619218)
- the compound inhibits the reaction [Risedronic Acid results in increased apoptotic process], in Caco-2 Cells (PMID 11595616)
- the compound inhibits the reaction [Simvastatin promotes the reaction [TNF protein results in increased apoptotic process]], in Umbilical Veins, Endothelial Cells, Cells, Cultured (PMID 16740276)
- the compound inhibits the reaction [[Vorinostat co-treated with Zoledronic Acid] results in increased apoptotic process], in Pancreas, Cell Line, Tumor (PMID 18025282)
- the compound inhibits the reaction [Zoledronic Acid promotes the reaction [Doxorubicin results in increased apoptotic process]], in Breast, Cell Line, Tumor (PMID 15455384)
- the compound promotes the reaction [Arsenic Trioxide results in increased apoptotic process], in U937 Cells (PMID 11304686)
- the compound inhibits the reaction [Atorvastatin results in increased autophagy], in Prostate, Cell Line, Tumor (PMID 20135644)
- the compound inhibits the reaction [Risedronic Acid results in decreased cell cycle], in Myeloid Cells, Tumor Cells, Cultured (PMID 16619218)
- the compound inhibits the reaction [Fluvastatin results in decreased cell population proliferation], in Brain, Cell Line, Tumor (PMID 36171180)
- the compound inhibits the reaction [[Atorvastatin results in increased positive regulation of cell adhesion mediated by integrin] which results in increased collagen binding involved in cell-matrix adhesion], in Muscle, Smooth, Vascular, Cells, Cultured (PMID 12500026)
- the compound inhibits the reaction [[Pravastatin results in increased positive regulation of cell adhesion mediated by integrin] which results in increased collagen binding involved in cell-matrix adhesion], in Muscle, Smooth, Vascular, Cells, Cultured (PMID 12500026)
- the compound inhibits the reaction [Fluvastatin results in decreased GTPase activity], in Brain, Cell Line, Tumor (PMID 36171180)
- the compound results in decreased isoprenoid biosynthetic process, in Muscle, Smooth, Vascular, Cells, Cultured (PMID 12500026)
- the compound results in increased negative regulation of cell population proliferation, in Pancreas, Cell Line, Tumor (PMID 9075204)
- benzoylcarbonyl-aspartyl-glutamyl-valyl-aspartyl-fluoromethyl ketone inhibits the reaction [the compound results in increased positive regulation of apoptotic DNA fragmentation], in U937 Cells (PMID 9175767)
- the compound results in increased positive regulation of apoptotic DNA fragmentation, in U937 Cells (PMID 9175767)
- the compound results in increased positive regulation of apoptotic DNA fragmentation, in HL-60 Cells (PMID 9727944)
- the compound inhibits the reaction [[Panobinostat co-treated with Zoledronic Acid] results in increased positive regulation of apoptotic process], in Prostate, Cell Line, Tumor (PMID 24157872)
- the compound inhibits the reaction [[Panobinostat co-treated with Zoledronic Acid] results in increased positive regulation of apoptotic process], in Granulocyte Precursor Cells, Cell Line, Tumor (PMID 24157872)
- the compound inhibits the reaction [Atorvastatin results in increased positive regulation of cell adhesion mediated by integrin], in Muscle, Smooth, Vascular, Cells, Cultured (PMID 12500026)
- the compound inhibits the reaction [Pravastatin results in increased positive regulation of cell adhesion mediated by integrin], in Muscle, Smooth, Vascular, Cells, Cultured (PMID 12500026)
- the compound results in increased positive regulation of cell death, in Mouth, Cell Line, Tumor (PMID 11205263)
- the compound inhibits the reaction [Atorvastatin results in increased positive regulation of smooth muscle cell-matrix adhesion], in Muscle, Smooth, Vascular, Cells, Cultured (PMID 12500026)
- the compound inhibits the reaction [Pravastatin results in increased positive regulation of smooth muscle cell-matrix adhesion], in Muscle, Smooth, Vascular, Cells, Cultured (PMID 12500026)
- the compound inhibits the reaction [Risedronic Acid results in decreased protein prenylation], in Myeloid Cells, Tumor Cells, Cultured (PMID 16619218)
- the compound affects regulation of glycolytic process, in HL-60 Cells (PMID 9727944)
- [the compound affects regulation of glycolytic process] which results in increased abundance of alpha-glycerophosphoric acid, in HL-60 Cells (PMID 9727944)
- [the compound affects regulation of glycolytic process] which results in increased abundance of fructose-1,6-diphosphate, in HL-60 Cells (PMID 9727944)
- the compound affects regulation of phospholipid metabolic process, in HL-60 Cells (PMID 9727944)
- [the compound affects regulation of phospholipid metabolic process] which results in increased abundance of Cytidine Diphosphate Choline, in HL-60 Cells (PMID 9727944)
- the compound affects regulation of purine nucleotide metabolic process, in HL-60 Cells (PMID 9727944)
- [the compound affects regulation of purine nucleotide metabolic process] which results in decreased abundance of NAD, in HL-60 Cells (PMID 9727944)

Compound: geranylgeraniol (MeSH C017338)
